MNXR184464: reaction in the MetaNetX namespace

Reaction: diphosphate + AMP + O-(S-eicosanoylpantetheine-4'-phosphoryl)-L-serine residue = eicosanoate + ATP + ACP
Not balanced or not checked.
Compounds:
- diphosphate (MNXM11; chebi:33019), HO7P2, charge -3, SMILES [H]OP(=O)([O-])OP(=O)([O-])[O-]
- AMP (MNXM728294; chebi:456215), C10H12N5O7P, charge -2, SMILES NC1=NC=NC2=C1N=CN2[C@@H]1O[C@H](COP(=O)([O-])[O-])[C@@H](O)[C@H]1O
- O-(S-eicosanoylpantetheine-4'-phosphoryl)-L-serine residue (MNXM8318; chebi:87848), C34H63N3O9PS*2, charge -1, SMILES [*]N[C@@H](COP(=O)([O-])OCC(C)(C)[C@@H](O)C(=O)NCCC(=O)NCCSC(=O)CCCCCCCCCCCCCCCCCCC)C([*])=O
- eicosanoate (MNXM2976; chebi:32360), C20H39O2, charge -1, SMILES CCCCCCCCCCCCCCCCCCCC(=O)[O-]
- ATP (MNXM3; chebi:30616), C10H12N5O13P3, charge -4, SMILES NC1=NC=NC2=C1N=CN2[C@@H]1O[C@H](COP(=O)([O-])OP(=O)([O-])OP(=O)([O-])[O-])[C@@H](O)[C@H]1O
- ACP (MNXM740696; seedM:cpd11493)
EC numbers: 6.2.1.v

The same reaction in each source database:
- ModelSEED rxn42176: ATP + Arachidic acid + ACP = PPi + AMP + Arachidoyl-ACPs
